Pyroptosis: Role and Mechanisms in Cardiovascular Disease
Pyroptosis: Role and Mechanisms in Cardiovascular Disease. Xinzhe Chen, et al. Front Cardiovasc Med. 2022;9:897815. PMC9130572, F2

Role of GSDMD in non-canonical inflammasome activation. The canonical pathway of pyroptosis. When LPS enters cells, it directly participates in and activates human caspase-4 and caspase-5 and mouse caspase-11. Caspase-11 cleaves GSDMD, forming GSDMD-C and GSDMD-N. GSDMD-N cluster and bind to the plasma membrane. Formation of GSDMD pore, the formation of GSDMD pore activates inflammasome to bind to caspase-1, activated caspase-1 activates IL-18 and IL-1β, and cytokines IL-18 and IL-1β are released extracellularly through GSDMD pore.

Possible Homo sapiens genes, matched automatically to the figure's text: GSDMD, NLRP3, HMGB1
